Organism: Homo sapiens

Regulation collected from pathway and interaction resources:
- AGRN (Agrin) activates [this gene product] [SIGNOR; PMID 14502292]
- Signalling regulators without a cited paper, each acts on [this gene product]: SLURP1, SLURP2 [CellChatDB]
- AR (Androgen receptor) regulates transcription of [this gene product] [HTRIdb; PMID 20610535]
- FOXP3 (Forkhead box protein P3) regulates transcription of [this gene product] [HTRIdb; PMID 20554955]

Intercellular roles and location: cell surface, extracellular, intracellular, ion channel, plasma membrane, receptor, transmembrane, transporter

Target: CHRNB3
Identifier: Q05901
Protein name: Neuronal acetylcholine receptor subunit beta-3